Pathway figure: Viral sensing pathways that trigger host immune responses
Paper: Respiratory viral infections and host responses; insights from genomics. Niamh M. Troy, et al. Respir Res. 2016;17:156. PMC5117516, F1
Text mining of the figure suggests these Homo sapiens genes: IL6, TYK2, JAK1, MYD88, NOD2, STAT2, IRAK1, TRAF6, TRAF3, TAB2, MAVS, IRF9, NLRP3, TBK1, IRF7, IRF3, IL18, STAT1

Caption: Viral sensing pathways that trigger host immune responses. PRR signalling is triggered by viral proteins and nucleic acids (PAMPs) and host-derived DAMPs. All TLRs except TLR3 signal through the adapter molecule Myd88. TLR3 signals through TRIF, and TLR4 signals via both Myd88- and TRIF-dependant pathways. RIGI, MDA5 and NOD2 signal through the mitochondrial antiviral-signaling protein MAVS (or IPS1). These signalling pathways converge on IRF3/IRF7 and NFkB to activate their respective type I/III interferons and proinflammatory gene programs. Type I (IFN-α, IFN-β) and III interferons (IFN-λ1, IFN-λ2, IFN-λ3 or IL-29, IL-28A, IL-28B) bind to distinct receptor complexes, which activates STAT1 and STAT2 phosphorylation. IRF9 binds to STAT1/STAT2 heterodimers forming the ISGF3 complex, which translocates to the nucleus to induce transcription of ISGs that contain ISRE elements in their promoters. Type II interferon signalling activates STAT1, which translocates to the nucleus to induce transcription of ISGs containing GAS elements in their promoters. Some proinflammatory cytokines (pro-IL-1B, pro-IL-18) are produced in an inactive form. The processing of these cytokines into their bioactive form is mediated by Capase-1, which is activated by the NLRP3 inflammasome pathway
